titanium dioxide (part 6 of 13)
Mus musculus, Comparative Toxicogenomics Database, MeSH C009495

- [titanium dioxide co-treated with Azoxymethane co-treated with Dextran Sulfate] results in increased expression of ABCB1A mRNA (PMID 29950665)
- [titanium dioxide co-treated with Azoxymethane co-treated with Dextran Sulfate] results in increased expression of ABCB1B mRNA (PMID 29950665)
- [titanium dioxide co-treated with Azoxymethane co-treated with Dextran Sulfate] results in increased expression of ABCB4 mRNA (PMID 29950665)
- [titanium dioxide co-treated with Azoxymethane co-treated with Dextran Sulfate] results in increased expression of ABCB6 mRNA (PMID 29950665)
- [titanium dioxide co-treated with Azoxymethane co-treated with Dextran Sulfate] results in increased expression of ABCC10 mRNA (PMID 29950665)
- [titanium dioxide co-treated with Azoxymethane co-treated with Dextran Sulfate] results in increased expression of ABCC3 mRNA (PMID 29950665)
- [titanium dioxide co-treated with Azoxymethane co-treated with Dextran Sulfate] results in decreased expression of ABCC4 mRNA (PMID 29950665)
- [titanium dioxide co-treated with Azoxymethane co-treated with Dextran Sulfate] results in increased expression of ABCC5 mRNA (PMID 29950665)
- [titanium dioxide co-treated with Azoxymethane co-treated with Dextran Sulfate] results in increased expression of ABCC6 mRNA (PMID 29950665)
- [titanium dioxide co-treated with Azoxymethane co-treated with Dextran Sulfate] results in decreased expression of ABCC9 mRNA (PMID 29950665)
- Resveratrol inhibits the reaction [titanium dioxide results in increased expression of ABCD2 mRNA] (PMID 31298478)
- [titanium dioxide co-treated with Azoxymethane co-treated with Dextran Sulfate] results in decreased expression of ABCG1 mRNA (PMID 29950665)
- [titanium dioxide co-treated with Azoxymethane co-treated with Dextran Sulfate] results in increased expression of ABCG2 mRNA (PMID 29950665)
- Resveratrol inhibits the reaction [titanium dioxide results in increased expression of ABTB2 mRNA] (PMID 31298478)
- [titanium dioxide co-treated with Azoxymethane co-treated with Dextran Sulfate] results in increased expression of ACAA1A mRNA (PMID 29950665)
- [titanium dioxide co-treated with Azoxymethane co-treated with Dextran Sulfate] results in increased expression of ACAA1B mRNA (PMID 29950665)
- [titanium dioxide co-treated with Azoxymethane co-treated with Dextran Sulfate] results in increased expression of ACAA2 mRNA (PMID 29950665)
- [titanium dioxide co-treated with Azoxymethane co-treated with Dextran Sulfate] results in increased expression of ACADS mRNA (PMID 29950665)
- [titanium dioxide co-treated with Azoxymethane co-treated with Dextran Sulfate] results in increased expression of ACADSB mRNA (PMID 29950665)
- [titanium dioxide co-treated with Azoxymethane co-treated with Dextran Sulfate] results in decreased expression of ACE mRNA (PMID 29950665)
- [titanium dioxide co-treated with Azoxymethane co-treated with Dextran Sulfate] results in decreased expression of ACHE mRNA (PMID 29950665)
- [titanium dioxide co-treated with Azoxymethane co-treated with Dextran Sulfate] results in decreased expression of ACKR1 mRNA (PMID 29950665)
- [titanium dioxide co-treated with Azoxymethane co-treated with Dextran Sulfate] results in decreased expression of ACKR2 mRNA (PMID 29950665)
- [titanium dioxide co-treated with Azoxymethane co-treated with Dextran Sulfate] results in decreased expression of ACKR3 mRNA (PMID 29950665)
- [titanium dioxide co-treated with Azoxymethane co-treated with Dextran Sulfate] results in increased expression of ACKR4 mRNA (PMID 29950665)
- Resveratrol inhibits the reaction [titanium dioxide results in increased expression of ACNAT2 mRNA] (PMID 31298478)
- [titanium dioxide co-treated with Azoxymethane co-treated with Dextran Sulfate] results in increased expression of ACSBG2 mRNA (PMID 29950665)
- [titanium dioxide co-treated with Azoxymethane co-treated with Dextran Sulfate] results in decreased expression of ACSM1 mRNA (PMID 29950665)
- [titanium dioxide co-treated with Azoxymethane co-treated with Dextran Sulfate] results in increased expression of ACSS1 mRNA (PMID 29950665)
- [titanium dioxide co-treated with Azoxymethane co-treated with Dextran Sulfate] results in increased expression of ACSS2 mRNA (PMID 29950665)
- [titanium dioxide co-treated with Azoxymethane co-treated with Dextran Sulfate] results in decreased expression of ACTN1 mRNA (PMID 29950665)
- [titanium dioxide co-treated with Azoxymethane co-treated with Dextran Sulfate] results in decreased expression of ACTN2 mRNA (PMID 29950665)
- [titanium dioxide co-treated with Azoxymethane co-treated with Dextran Sulfate] results in decreased expression of ACVR1 mRNA (PMID 29950665)
- [titanium dioxide co-treated with Azoxymethane co-treated with Dextran Sulfate] results in decreased expression of ADAMTS1 mRNA (PMID 29950665)
- [titanium dioxide co-treated with Azoxymethane co-treated with Dextran Sulfate] results in decreased expression of ADAMTS14 mRNA (PMID 29950665)
- [titanium dioxide co-treated with Azoxymethane co-treated with Dextran Sulfate] results in decreased expression of ADAMTS2 mRNA (PMID 29950665)
- [titanium dioxide co-treated with Azoxymethane co-treated with Dextran Sulfate] results in decreased expression of ADAMTS4 mRNA (PMID 29950665)
- [titanium dioxide co-treated with Azoxymethane co-treated with Dextran Sulfate] results in decreased expression of ADAMTS5 mRNA (PMID 29950665)
- [titanium dioxide co-treated with Azoxymethane co-treated with Dextran Sulfate] results in decreased expression of ADCY2 mRNA (PMID 29950665)
- [titanium dioxide co-treated with Azoxymethane co-treated with Dextran Sulfate] results in decreased expression of ADCY4 mRNA (PMID 29950665)
- [titanium dioxide co-treated with Azoxymethane co-treated with Dextran Sulfate] results in increased expression of ADCY6 mRNA (PMID 29950665)
- [titanium dioxide co-treated with Azoxymethane co-treated with Dextran Sulfate] results in decreased expression of ADCY7 mRNA (PMID 29950665)
- [titanium dioxide co-treated with Azoxymethane co-treated with Dextran Sulfate] results in decreased expression of ADCYAP1 mRNA (PMID 29950665)
- [titanium dioxide co-treated with Azoxymethane co-treated with Dextran Sulfate] results in increased expression of ADCYAP1R1 mRNA (PMID 29950665)
- [titanium dioxide co-treated with Azoxymethane co-treated with Dextran Sulfate] results in decreased expression of ADGRA2 mRNA (PMID 29950665)
- [titanium dioxide co-treated with Azoxymethane co-treated with Dextran Sulfate] results in increased expression of ADGRB1 mRNA (PMID 29950665)
- [titanium dioxide co-treated with Azoxymethane co-treated with Dextran Sulfate] results in decreased expression of ADGRE5 mRNA (PMID 29950665)
- [titanium dioxide co-treated with Azoxymethane co-treated with Dextran Sulfate] results in decreased expression of ADGRF1 mRNA (PMID 29950665)
- [titanium dioxide co-treated with Azoxymethane co-treated with Dextran Sulfate] results in decreased expression of ADGRF5 mRNA (PMID 29950665)
- [titanium dioxide co-treated with Azoxymethane co-treated with Dextran Sulfate] results in decreased expression of ADH1 mRNA (PMID 29950665)
- [titanium dioxide co-treated with Azoxymethane co-treated with Dextran Sulfate] results in increased expression of ADH5 mRNA (PMID 29950665)
- [titanium dioxide co-treated with Azoxymethane co-treated with Dextran Sulfate] results in decreased expression of ADM mRNA (PMID 29950665)
- [titanium dioxide co-treated with Azoxymethane co-treated with Dextran Sulfate] results in decreased expression of ADORA2A mRNA (PMID 29950665)
- [titanium dioxide co-treated with Azoxymethane co-treated with Dextran Sulfate] affects the expression of ADORA2B mRNA (PMID 29950665)
- [titanium dioxide co-treated with Azoxymethane co-treated with Dextran Sulfate] results in decreased expression of ADORA3 mRNA (PMID 29950665)
- [titanium dioxide co-treated with Azoxymethane co-treated with Dextran Sulfate] results in increased expression of ADRA2A mRNA (PMID 29950665)
- [titanium dioxide co-treated with Azoxymethane co-treated with Dextran Sulfate] results in decreased expression of ADRB2 mRNA (PMID 29950665)
- [titanium dioxide co-treated with Azoxymethane co-treated with Dextran Sulfate] results in decreased expression of AGT mRNA (PMID 29950665)
- [titanium dioxide co-treated with Azoxymethane co-treated with Dextran Sulfate] results in decreased expression of AKAP12 mRNA (PMID 29950665)
- [titanium dioxide co-treated with Azoxymethane co-treated with Dextran Sulfate] results in decreased expression of AKAP5 mRNA (PMID 29950665)
- [titanium dioxide co-treated with Azoxymethane co-treated with Dextran Sulfate] results in decreased expression of AKR1B1 mRNA (PMID 29950665)
- [titanium dioxide co-treated with Azoxymethane co-treated with Dextran Sulfate] results in increased expression of AKR1C12 mRNA (PMID 29950665)
- [titanium dioxide co-treated with Azoxymethane co-treated with Dextran Sulfate] results in increased expression of AKR1C13 mRNA (PMID 29950665)
- [titanium dioxide co-treated with Azoxymethane co-treated with Dextran Sulfate] results in increased expression of AKR1C14 mRNA (PMID 29950665)
- [titanium dioxide co-treated with Azoxymethane co-treated with Dextran Sulfate] results in increased expression of AKR1C18 mRNA (PMID 29950665)
- [titanium dioxide co-treated with Azoxymethane co-treated with Dextran Sulfate] results in increased expression of AKR1C19 mRNA (PMID 29950665)
- 4-phenylbutyric acid inhibits the reaction [titanium dioxide results in decreased phosphorylation of AKT1 protein] (PMID 31298478)
- [titanium dioxide co-treated with Azoxymethane co-treated with Dextran Sulfate] results in decreased expression of ALB mRNA (PMID 29950665)
- [titanium dioxide co-treated with Azoxymethane co-treated with Dextran Sulfate] results in increased expression of ALDH1A1 mRNA (PMID 29950665)
- [titanium dioxide co-treated with Azoxymethane co-treated with Dextran Sulfate] results in increased expression of ALDH1A7 mRNA (PMID 29950665)
- [titanium dioxide co-treated with Azoxymethane co-treated with Dextran Sulfate] results in increased expression of ALDH1B1 mRNA (PMID 29950665)
- [titanium dioxide co-treated with Azoxymethane co-treated with Dextran Sulfate] results in increased expression of ALDH2 mRNA (PMID 29950665)
- [titanium dioxide co-treated with Azoxymethane co-treated with Dextran Sulfate] results in increased expression of ALDH3A2 mRNA (PMID 29950665)
- [titanium dioxide co-treated with Azoxymethane co-treated with Dextran Sulfate] results in decreased expression of ALOX12B mRNA (PMID 29950665)
- [titanium dioxide co-treated with Azoxymethane co-treated with Dextran Sulfate] results in decreased expression of ALOX5 mRNA (PMID 29950665)
- [titanium dioxide co-treated with Azoxymethane co-treated with Dextran Sulfate] results in decreased expression of ALOX5AP mRNA (PMID 29950665)
- [titanium dioxide co-treated with Azoxymethane co-treated with Dextran Sulfate] results in decreased expression of ALPL mRNA (PMID 29950665)
- [titanium dioxide co-treated with Azoxymethane co-treated with Dextran Sulfate] results in decreased expression of ANGPT4 mRNA (PMID 29950665)
- [titanium dioxide co-treated with Azoxymethane co-treated with Dextran Sulfate] results in decreased expression of ANO1 mRNA (PMID 29950665)
- [titanium dioxide co-treated with Azoxymethane co-treated with Dextran Sulfate] results in increased expression of ANO10 mRNA (PMID 29950665)
- [titanium dioxide co-treated with Azoxymethane co-treated with Dextran Sulfate] results in decreased expression of ANO6 mRNA (PMID 29950665)
- [titanium dioxide co-treated with Azoxymethane co-treated with Dextran Sulfate] results in increased expression of ANO7 mRNA (PMID 29950665)
- [titanium dioxide co-treated with Azoxymethane co-treated with Dextran Sulfate] results in increased expression of ANO9 mRNA (PMID 29950665)
- [titanium dioxide co-treated with Azoxymethane co-treated with Dextran Sulfate] results in decreased expression of ANXA1 mRNA (PMID 29950665)
- [titanium dioxide co-treated with Azoxymethane co-treated with Dextran Sulfate] results in increased expression of ANXA4 mRNA (PMID 29950665)
- Resveratrol inhibits the reaction [titanium dioxide results in increased expression of AOX3 mRNA] (PMID 31298478)
- [titanium dioxide co-treated with Azoxymethane co-treated with Dextran Sulfate] results in decreased expression of AP1M1 mRNA (PMID 29950665)
- Resveratrol inhibits the reaction [titanium dioxide results in increased expression of APCS mRNA] (PMID 31298478)
- [titanium dioxide co-treated with Azoxymethane co-treated with Dextran Sulfate] results in decreased expression of APLN mRNA (PMID 29950665)
- Resveratrol inhibits the reaction [titanium dioxide results in decreased expression of APOA4 mRNA] (PMID 31298478)
- [titanium dioxide co-treated with Azoxymethane co-treated with Dextran Sulfate] results in increased expression of APOB mRNA (PMID 29950665)
- [titanium dioxide co-treated with Azoxymethane co-treated with Dextran Sulfate] results in decreased expression of APP mRNA (PMID 29950665)
- [titanium dioxide co-treated with Azoxymethane co-treated with Dextran Sulfate] results in increased expression of AQP1 mRNA (PMID 29950665)
- [titanium dioxide co-treated with Azoxymethane co-treated with Dextran Sulfate] results in increased expression of AQP11 mRNA (PMID 29950665)
- [titanium dioxide co-treated with Azoxymethane co-treated with Dextran Sulfate] results in decreased expression of AQP2 mRNA (PMID 29950665)
- [titanium dioxide co-treated with Azoxymethane co-treated with Dextran Sulfate] results in decreased expression of AQP3 mRNA (PMID 29950665)
- [titanium dioxide co-treated with Azoxymethane co-treated with Dextran Sulfate] results in increased expression of AQP8 mRNA (PMID 29950665)
- [titanium dioxide co-treated with Azoxymethane co-treated with Dextran Sulfate] results in decreased expression of AQP9 mRNA (PMID 29950665)
- [titanium dioxide co-treated with Azoxymethane co-treated with Dextran Sulfate] results in decreased expression of AR mRNA (PMID 29950665)
- [titanium dioxide co-treated with Azoxymethane co-treated with Dextran Sulfate] results in decreased expression of ARHGAP15 mRNA (PMID 29950665)
- [titanium dioxide co-treated with Azoxymethane co-treated with Dextran Sulfate] results in increased expression of ARHGAP20 mRNA (PMID 29950665)
- [titanium dioxide co-treated with Azoxymethane co-treated with Dextran Sulfate] results in decreased expression of ARHGAP25 mRNA (PMID 29950665)
- [titanium dioxide co-treated with Azoxymethane co-treated with Dextran Sulfate] results in increased expression of ARHGAP40 mRNA (PMID 29950665)
- [titanium dioxide co-treated with Azoxymethane co-treated with Dextran Sulfate] results in decreased expression of ARHGDIB mRNA (PMID 29950665)
- [titanium dioxide co-treated with Azoxymethane co-treated with Dextran Sulfate] results in decreased expression of ARHGEF1 mRNA (PMID 29950665)
- [titanium dioxide co-treated with Azoxymethane co-treated with Dextran Sulfate] results in increased expression of ARHGEF12 mRNA (PMID 29950665)
- [titanium dioxide co-treated with Azoxymethane co-treated with Dextran Sulfate] results in decreased expression of ARHGEF6 mRNA (PMID 29950665)
- [titanium dioxide co-treated with Azoxymethane co-treated with Dextran Sulfate] results in decreased expression of ASB2 mRNA (PMID 29950665)
- [titanium dioxide co-treated with Azoxymethane co-treated with Dextran Sulfate] results in increased expression of ASIC4 mRNA (PMID 29950665)
- 4-phenylbutyric acid inhibits the reaction [titanium dioxide results in increased cleavage of ATF6 protein] (PMID 31298478)
- Resveratrol inhibits the reaction [titanium dioxide results in increased cleavage of ATF6 protein] (PMID 31298478)
- titanium dioxide results in increased expression of and results in increased cleavage of ATF6 protein (PMID 31769605)
- [titanium dioxide co-treated with Azoxymethane co-treated with Dextran Sulfate] results in decreased expression of ATP10A mRNA (PMID 29950665)
- [titanium dioxide co-treated with Azoxymethane co-treated with Dextran Sulfate] results in increased expression of ATP11B mRNA (PMID 29950665)
- [titanium dioxide co-treated with Azoxymethane co-treated with Dextran Sulfate] results in decreased expression of ATP12A mRNA (PMID 29950665)
- [titanium dioxide co-treated with Azoxymethane co-treated with Dextran Sulfate] results in increased expression of ATP1A1 mRNA (PMID 29950665)
- [titanium dioxide co-treated with Azoxymethane co-treated with Dextran Sulfate] results in increased expression of ATP1A3 mRNA (PMID 29950665)
- [titanium dioxide co-treated with Azoxymethane co-treated with Dextran Sulfate] results in decreased expression of ATP1A4 mRNA (PMID 29950665)
- [titanium dioxide co-treated with Azoxymethane co-treated with Dextran Sulfate] results in increased expression of ATP1B1 mRNA (PMID 29950665)
- [titanium dioxide co-treated with Azoxymethane co-treated with Dextran Sulfate] results in decreased expression of ATP1B3 mRNA (PMID 29950665)
- [titanium dioxide co-treated with Azoxymethane co-treated with Dextran Sulfate] results in decreased expression of ATP2A1 mRNA (PMID 29950665)
- Resveratrol inhibits the reaction [titanium dioxide results in increased expression of ATP2A2 mRNA] (PMID 31298478)
- [titanium dioxide co-treated with Azoxymethane co-treated with Dextran Sulfate] results in increased expression of ATP2A3 mRNA (PMID 29950665)
- [titanium dioxide co-treated with Azoxymethane co-treated with Dextran Sulfate] results in increased expression of ATP2B1 mRNA (PMID 29950665)
- [titanium dioxide co-treated with Azoxymethane co-treated with Dextran Sulfate] affects the expression of ATP2C2 mRNA (PMID 29950665)
- [titanium dioxide co-treated with Azoxymethane co-treated with Dextran Sulfate] results in increased expression of ATP4B mRNA (PMID 29950665)
- [titanium dioxide co-treated with Azoxymethane co-treated with Dextran Sulfate] results in increased expression of ATP6V0A2 mRNA (PMID 29950665)
- [titanium dioxide co-treated with Azoxymethane co-treated with Dextran Sulfate] results in decreased expression of ATP6V0A4 mRNA (PMID 29950665)
- [titanium dioxide co-treated with Azoxymethane co-treated with Dextran Sulfate] results in decreased expression of ATP6V0D2 mRNA (PMID 29950665)
- [titanium dioxide co-treated with Azoxymethane co-treated with Dextran Sulfate] results in increased expression of ATP6V1E2 mRNA (PMID 29950665)
- [titanium dioxide co-treated with Azoxymethane co-treated with Dextran Sulfate] results in decreased expression of ATP6V1G3 mRNA (PMID 29950665)
- [titanium dioxide co-treated with Azoxymethane co-treated with Dextran Sulfate] results in decreased expression of ATP7A mRNA (PMID 29950665)
- [titanium dioxide co-treated with Azoxymethane co-treated with Dextran Sulfate] results in increased expression of ATP8B1 mRNA (PMID 29950665)
- [titanium dioxide co-treated with Azoxymethane co-treated with Dextran Sulfate] results in decreased expression of ATP8B2 mRNA (PMID 29950665)
- [titanium dioxide co-treated with Azoxymethane co-treated with Dextran Sulfate] results in decreased expression of AVPR1A mRNA (PMID 29950665)
- [titanium dioxide co-treated with Azoxymethane co-treated with Dextran Sulfate] results in decreased expression of AVPR1B mRNA (PMID 29950665)
- [titanium dioxide co-treated with Azoxymethane co-treated with Dextran Sulfate] results in increased expression of AVPR2 mRNA (PMID 29950665)
- [titanium dioxide co-treated with Azoxymethane co-treated with Dextran Sulfate] results in increased expression of B3GNT3 mRNA (PMID 29950665)
- [titanium dioxide co-treated with Azoxymethane co-treated with Dextran Sulfate] results in decreased expression of B3GNT8 mRNA (PMID 29950665)
- [titanium dioxide co-treated with Azoxymethane co-treated with Dextran Sulfate] results in increased expression of BAAT mRNA (PMID 29950665)
- Resveratrol inhibits the reaction [titanium dioxide results in increased expression of BAG3 mRNA] (PMID 31298478)
- Resveratrol inhibits the reaction [titanium dioxide results in decreased expression of BCL6 mRNA] (PMID 31298478)
- [titanium dioxide co-treated with Azoxymethane co-treated with Dextran Sulfate] results in decreased expression of BDKRB1 mRNA (PMID 29950665)
- [titanium dioxide co-treated with Azoxymethane co-treated with Dextran Sulfate] results in decreased expression of BDKRB2 mRNA (PMID 29950665)
- [titanium dioxide co-treated with Azoxymethane co-treated with Dextran Sulfate] results in increased expression of BEST1 mRNA (PMID 29950665)
- [titanium dioxide co-treated with Azoxymethane co-treated with Dextran Sulfate] results in decreased expression of BGN mRNA (PMID 29950665)
- Resveratrol promotes the reaction [titanium dioxide results in increased expression of BHMT mRNA] (PMID 31298478)
- [titanium dioxide co-treated with Azoxymethane co-treated with Dextran Sulfate] results in decreased expression of BMP1 mRNA (PMID 29950665)
- [titanium dioxide co-treated with Azoxymethane co-treated with Dextran Sulfate] results in decreased expression of BMP10 mRNA (PMID 29950665)
- [titanium dioxide co-treated with Azoxymethane co-treated with Dextran Sulfate] results in decreased expression of BMP7 mRNA (PMID 29950665)
- [titanium dioxide co-treated with Azoxymethane co-treated with Dextran Sulfate] results in decreased expression of BMPR1B mRNA (PMID 29950665)
- [titanium dioxide co-treated with Azoxymethane co-treated with Dextran Sulfate] results in increased expression of BMPR2 mRNA (PMID 29950665)
- Resveratrol inhibits the reaction [titanium dioxide results in decreased expression of BRAP mRNA] (PMID 31298478)
- [titanium dioxide co-treated with Azoxymethane co-treated with Dextran Sulfate] results in decreased expression of BST1 mRNA (PMID 29950665)
- [titanium dioxide co-treated with Azoxymethane co-treated with Dextran Sulfate] results in increased expression of C1GALT1 mRNA (PMID 29950665)
- [titanium dioxide co-treated with Azoxymethane co-treated with Dextran Sulfate] results in increased expression of C1GALT1C1 mRNA (PMID 29950665)
- [titanium dioxide co-treated with Azoxymethane co-treated with Dextran Sulfate] results in decreased expression of C1QA mRNA (PMID 29950665)
- [titanium dioxide co-treated with Azoxymethane co-treated with Dextran Sulfate] results in decreased expression of C1QB mRNA (PMID 29950665)
- [titanium dioxide co-treated with Azoxymethane co-treated with Dextran Sulfate] results in decreased expression of C1RA mRNA (PMID 29950665)
- [titanium dioxide co-treated with Azoxymethane co-treated with Dextran Sulfate] results in decreased expression of C1S1 mRNA (PMID 29950665)
- [titanium dioxide co-treated with Azoxymethane co-treated with Dextran Sulfate] results in decreased expression of C1S2 mRNA (PMID 29950665)
- [titanium dioxide co-treated with Azoxymethane co-treated with Dextran Sulfate] results in decreased expression of C3 mRNA (PMID 29950665)
- [titanium dioxide co-treated with Azoxymethane co-treated with Dextran Sulfate] results in decreased expression of C3AR1 mRNA (PMID 29950665)
- [titanium dioxide co-treated with Azoxymethane co-treated with Dextran Sulfate] results in decreased expression of C4B mRNA (PMID 29950665)
- [titanium dioxide co-treated with Azoxymethane co-treated with Dextran Sulfate] results in increased expression of C4BP mRNA (PMID 29950665)
- [titanium dioxide co-treated with Azoxymethane co-treated with Dextran Sulfate] results in decreased expression of C5AR1 mRNA (PMID 29950665)
- [titanium dioxide co-treated with Azoxymethane co-treated with Dextran Sulfate] results in increased expression of CAB39 mRNA (PMID 29950665)
- [titanium dioxide co-treated with Azoxymethane co-treated with Dextran Sulfate] results in increased expression of CACNA1F mRNA (PMID 29950665)
- [titanium dioxide co-treated with Azoxymethane co-treated with Dextran Sulfate] results in decreased expression of CACNA1S mRNA (PMID 29950665)
- [titanium dioxide co-treated with Azoxymethane co-treated with Dextran Sulfate] results in decreased expression of CALCA mRNA (PMID 29950665)
- [titanium dioxide co-treated with Azoxymethane co-treated with Dextran Sulfate] results in increased expression of CALCB mRNA (PMID 29950665)
- [titanium dioxide co-treated with Azoxymethane co-treated with Dextran Sulfate] results in increased expression of CALM1 mRNA (PMID 29950665)
- [titanium dioxide co-treated with Azoxymethane co-treated with Dextran Sulfate] results in decreased expression of CAMK2G mRNA (PMID 29950665)
- [titanium dioxide co-treated with Azoxymethane co-treated with Dextran Sulfate] results in decreased expression of CAMK4 mRNA (PMID 29950665)
- [titanium dioxide co-treated with Azoxymethane co-treated with Dextran Sulfate] results in decreased expression of CAMKK1 mRNA (PMID 29950665)
- [titanium dioxide co-treated with Azoxymethane co-treated with Dextran Sulfate] results in increased expression of CAR2 mRNA (PMID 29950665)
- Resveratrol inhibits the reaction [titanium dioxide results in increased expression of CAR3 mRNA] (PMID 31298478)
- [titanium dioxide co-treated with Azoxymethane co-treated with Dextran Sulfate] results in increased expression of CASP3 mRNA (PMID 29950665)
- Vitamin E inhibits the reaction [titanium dioxide results in increased activity of CASP3 protein] (PMID 30626778)
- chlorophyllin inhibits the reaction [titanium dioxide results in increased activity of CAT protein] (PMID 25129858)
- Resveratrol inhibits the reaction [titanium dioxide results in increased expression of CBR1 mRNA] (PMID 31298478)
- [titanium dioxide co-treated with Azoxymethane co-treated with Dextran Sulfate] results in decreased expression of CBR3 mRNA (PMID 29950665)
- Resveratrol inhibits the reaction [titanium dioxide results in increased expression of CCDC117 mRNA] (PMID 31298478)
- [titanium dioxide co-treated with Azoxymethane co-treated with Dextran Sulfate] results in increased expression of CCKBR mRNA (PMID 29950665)
- [titanium dioxide co-treated with Azoxymethane co-treated with Dextran Sulfate] results in decreased expression of CCL11 mRNA (PMID 29950665)
- [titanium dioxide co-treated with Azoxymethane co-treated with Dextran Sulfate] results in decreased expression of CCL2 mRNA (PMID 29950665)
- titanium dioxide promotes the reaction [lipopolysaccharide, E coli O55-B5 results in increased secretion of CCL2 protein] (PMID 27216632)
- [titanium dioxide co-treated with Azoxymethane co-treated with Dextran Sulfate] results in decreased expression of CCL21A mRNA (PMID 29950665)
- [titanium dioxide co-treated with Azoxymethane co-treated with Dextran Sulfate] results in decreased expression of CCL24 mRNA (PMID 29950665)
- [titanium dioxide co-treated with Azoxymethane co-treated with Dextran Sulfate] results in increased expression of CCL25 mRNA (PMID 29950665)
- [titanium dioxide co-treated with Azoxymethane co-treated with Dextran Sulfate] results in increased expression of CCL28 mRNA (PMID 29950665)
- [titanium dioxide co-treated with Azoxymethane co-treated with Dextran Sulfate] results in decreased expression of CCL4 mRNA (PMID 29950665)
- [titanium dioxide co-treated with Azoxymethane co-treated with Dextran Sulfate] results in decreased expression of CCL7 mRNA (PMID 29950665)
- [titanium dioxide co-treated with Azoxymethane co-treated with Dextran Sulfate] results in decreased expression of CCL9 mRNA (PMID 29950665)
- [titanium dioxide co-treated with Azoxymethane co-treated with Dextran Sulfate] results in decreased expression of CCR2 mRNA (PMID 29950665)
- [titanium dioxide co-treated with Azoxymethane co-treated with Dextran Sulfate] results in decreased expression of CCR4 mRNA (PMID 29950665)
- [titanium dioxide co-treated with Azoxymethane co-treated with Dextran Sulfate] results in decreased expression of CCR5 mRNA (PMID 29950665)
- [titanium dioxide co-treated with Azoxymethane co-treated with Dextran Sulfate] results in decreased expression of CCR8 mRNA (PMID 29950665)
- [titanium dioxide co-treated with Azoxymethane co-treated with Dextran Sulfate] results in decreased expression of CCRL2 mRNA (PMID 29950665)
- [titanium dioxide co-treated with Azoxymethane co-treated with Dextran Sulfate] results in decreased expression of CD180 mRNA (PMID 29950665)
- [titanium dioxide co-treated with Azoxymethane co-treated with Dextran Sulfate] results in decreased expression of CD200 mRNA (PMID 29950665)
- [titanium dioxide co-treated with Azoxymethane co-treated with Dextran Sulfate] results in decreased expression of CD247 mRNA (PMID 29950665)
- [titanium dioxide co-treated with Azoxymethane co-treated with Dextran Sulfate] results in decreased expression of CD274 mRNA (PMID 29950665)
- [titanium dioxide co-treated with Azoxymethane co-treated with Dextran Sulfate] results in decreased expression of CD28 mRNA (PMID 29950665)
- [titanium dioxide co-treated with Azoxymethane co-treated with Dextran Sulfate] results in decreased expression of CD4 mRNA (PMID 29950665)
- [titanium dioxide co-treated with Azoxymethane co-treated with Dextran Sulfate] results in decreased expression of CD55 mRNA (PMID 29950665)
- [titanium dioxide co-treated with Azoxymethane co-treated with Dextran Sulfate] results in decreased expression of CD55B mRNA (PMID 29950665)
- [titanium dioxide co-treated with Azoxymethane co-treated with Dextran Sulfate] results in decreased expression of CD86 mRNA (PMID 29950665)
- [titanium dioxide co-treated with Azoxymethane co-treated with Dextran Sulfate] results in increased expression of CDA mRNA (PMID 29950665)
- [titanium dioxide co-treated with Azoxymethane co-treated with Dextran Sulfate] results in increased expression of CDH1 mRNA (PMID 29950665)
- [titanium dioxide co-treated with Azoxymethane co-treated with Dextran Sulfate] results in decreased expression of CDH5 mRNA (PMID 29950665)
